Organism: Homo sapiens
Source: TRRUST v2
Content: regulatory links found by sentence-based text mining and checked by hand

Repressed targets (1):
- PPARG (peroxisome proliferator activated receptor gamma): PMID 18855877

Transcription factor: NR4A3 (nuclear receptor subfamily 4 group A member 3)
